EIF2C2: innate immunity interactions
Curated in InnateDB. Organism: Homo sapiens.

- Complex of 10 interactors (physical association). anti tag coimmunoprecipitation, epithelial cell, embryonic kidney cell line, PMID 21903422
- Complex of 11 interactors (physical association). anti tag coimmunoprecipitation, epithelial cell, embryonic kidney cell line, PMID 21903422
- Complex of 22 interactors (physical association). anti tag coimmunoprecipitation, epithelial cell, embryonic kidney cell line, PMID 21903422
- DDX58 interacts with EIF2C2 (physical association). anti tag coimmunoprecipitation, epithelial cell, embryonic kidney cell line, PMID 26645583
- EIF2C2 interacts with CDKN1A (physical association). chromatin immunoprecipitation assay, epithelial cell, prostate adenocarcinoma cell line, PMID 23035981
- EIF2C2 interacts with TNF (physical association; EIF2C2 dna, TNF dna). coimmunoprecipitation, monocyte, peripheral blood, PMID 21562054
- RBM4 interacts with EIF2C2 (physical association; EIF2C2 dna). coimmunoprecipitation, monocyte, peripheral blood, PMID 21562054